Class: enzyme

Ligands:
1. 10-Me-Aplog-1 (activator, activation; pKi 9.4; human; PMID 22625994)
2. balanol (inhibitor, inhibition; pIC50 8.5; human; PMID 8978850)
3. sotrastaurin (inhibitor, inhibition; pIC50 8.2; human; PMID 19827831)

Target: protein kinase C eta
Family: Eta subfamily
Genes: human PRKCH; mouse Prkch; rat Prkch